BioModels BIOMD0000000556: Ortega2013 - Interplay between secretases determines biphasic amyloid-beta level

Organism: Homo sapiens
Publication: PMID 23152503
Annotated as: GO:0042987, GO:0034205

Ortega2013 - Interplay between secretases determines biphasic amyloid-beta level
This model is described in the article:
Interplay between ?-, ?-, and ?-secretases determines biphasic amyloid-? protein level in the presence of a ?-secretase inhibitor.
Ortega F, Stott J, Visser SA, Bendtsen C.
J. Biol. Chem. 2013 Jan; 288(2): 785-792
Abstract:
Amyloid-? (A?) is produced by the consecutive cleavage of amyloid precursor protein (APP) first by ?-secretase, generating C99, and then by ?-secretase. APP is also cleaved by ?-secretase. It is hypothesized that reducing the production of A? in the brain may slow the progression of Alzheimer disease. Therefore, different ?-secretase inhibitors have been developed to reduce A? production. Paradoxically, it has been shown that low to moderate inhibitor concentrations cause a rise in A? production in different cell lines, in different animal models, and also in humans. A mechanistic understanding of the A? rise remains elusive. Here, a minimal mathematical model has been developed that quantitatively describes the A? dynamics in cell lines that exhibit the rise as well as in cell lines that do not. The model includes steps of APP processing through both the so-called amyloidogenic pathway and the so-called non-amyloidogenic pathway. It is shown that the cross-talk between these two pathways accounts for the increase in A? production in response to inhibitor, i.e. an increase in C99 will inhibit the non-amyloidogenic pathway, redirecting APP to be cleaved by ?-secretase, leading to an additional increase in C99 that overcomes the loss in ?-secretase activity. With a minor extension, the model also describes plasma A? profiles observed in humans upon dosing with a ?-secretase inhibitor. In conclusion, this mechanistic model rationalizes a series of experimental results that spans from in vitro to in vivo and to humans. This has important implications for the development of drugs targeting A? production in Alzheimer disease.

Compartments: Brain (size 1) BTO:0000142

Species
- APP: initial 0; fixed; UniProt P05067 APP. Amyloid protein precursor
- C83: initial 0; fixed; UniProt P05067 APP. C83 proteolytic product
- C99: initial 0; fixed; UniProt P05067 APP. C99 proteolytic product
- AB: initial 0; fixed; UniProt P05067 APP. Amyloid-beta
- X: initial 0; fixed. gamma-secretase inhibitor drug
- p3: initial 0; fixed; UniProt P05067 APP. Amyloid-beta p3 fragment

Reactions
1. r0: (nothing) => APP
   rate = Brain * Constant_flux__irreversible(v0)
2. r1: APP => C83
   modifiers: C99 (lowers the rate), APP
   rate = Brain * V1_3_4_5(vm1, APP, km1, C99, km5)
3. r2: APP => C99
   modifier: APP
   rate = Brain * V2(vm2, APP, km2)
4. r3 (ND): C83 => p3
   modifiers: C99 (lowers the rate), C83
   rate = Brain * V1_3_4_5(vm3, C83, km3, C99, km4)
5. r4 (ND): C99 => AB
   modifiers: C83 (lowers the rate), C99
   rate = Brain * V1_3_4_5(vm4, C99, km4, C83, km3)
6. r5: C99 => C83
   modifiers: APP (lowers the rate), C99
   rate = Brain * V1_3_4_5(vm5, C99, km5, APP, km1)
7. r3 (D): C83 => p3
   modifiers: X (lowers the rate), C83
   rate = Brain * VD(vm3, X, kic, C83, km3, den)
8. r4 (D): C99 => AB
   modifiers: X (lowers the rate), C99
   rate = Brain * VD(vm4, X, kic, C99, km4, den)

Rules and equations
- den = 1 + C83 / km3 * (1 + X / kiu1) / (1 + X / kic) + C99 / km4 * (1 + X / kiu2) / (1 + X / kic)
- d(APP)/dt = r0 - r1 - r2
- d(C83)/dt = r1 + r5 - r3__D
- d(C99)/dt = r2 - r5 - r4__D
- d(AB)/dt = r4__D
- d(p3)/dt = r3__D

Functions
- Constant_flux__irreversible(v) = v
- VD(Vm, X, Kx, S, Km, Den) = Vm / (1 + X / Kx) * S / Km / Den
- V1_3_4_5(Vm, S, Km1, M, Km2) = Vm * S / Km1 / (1 + S / Km1 + M / Km2)
- V2(Vm, S, Km) = Vm * S / Km / (1 + S / Km)

Parameters
v0 = 1; km1 = 0.186; vm1 = 1.1; km3 = 28.8; vm3 = 14.6; km4 = 0.915; vm4 = 1.71; km5 = 0.0672; vm5 = 0.0223; km2 = 1.64; vm2 = 0.153; kic = 0.173
kiu1 = 145; kiu2 = 7.31